# FGB
Organism: Homo sapiens

Complexes listed under this subunit:
Fibrin: FGA x2, FGB x2, FGG x2 [CORUM, CellPhoneDB, ComplexPortal, ICELLNET, KEGG-MEDICUS, PDB, SIGNOR; PMID 19296670, 18294856, 12356313, 24661950, 12524220, 16846481, 16601240, 14755292, 26867579; PDB:1fze, PDB:2ffd, PDB:2hlo, PDB:1fza, PDB:1rf1, PDB:2xny, PDB:1ltj, PDB:1fzc]